Pathway: thiamine diphosphate biosynthesis
Organism: Acidithiobacillus ferrooxidans (strain ATCC 53993 / BNL-5-31) (Leptospirillum ferrooxidans (ATCC 53993))

Class: Cofactor biosynthesis

Member: Phosphomethylpyrimidine synthase, gene thiC (Lferr_1064), UniProt B5EQ61, EC 4.1.99.17
  5-amino-1-(5-phospho-beta-D-ribosyl)imidazole + S-adenosyl-L-methionine = 4-amino-2-methyl-5-(phosphooxymethyl)pyrimidine + CO + 5'-deoxyadenosine + formate + L-methionine + 3 H(+) [RHEA:24840]
  Cofactors: [4Fe-4S] cluster
  Evidence for the pathway: by sequence model
Member: Thiazole synthase, gene thiG (Lferr_0793), UniProt B5ENK9, EC 2.8.1.10
  [ThiS sulfur-carrier protein]-C-terminal-Gly-aminoethanethioate + 2-iminoacetate + 1-deoxy-D-xylulose 5-phosphate = [ThiS sulfur-carrier protein]-C-terminal Gly-Gly + 2-[(2R,5Z)-2-carboxy-4-methylthiazol-5(2H)-ylidene]ethyl phosphate + 2 H2O + H(+) [RHEA:26297]
  Location: Cytoplasm
  Function: Catalyzes the rearrangement of 1-deoxy-D-xylulose 5-phosphate (DXP) to produce the thiazole phosphate moiety of thiamine. Sulfur is provided by the thiocarboxylate moiety of the carrier protein ThiS. In vitro, sulfur can be provided by H(2)S.
  Evidence for the pathway: by sequence model

Sub-pathway: thiamine phosphate from 4-amino-2-methyl-5-diphosphomethylpyrimidine and 4-methyl-5-(2-phosphoethyl)-thiazole
Step 1 of 1: Thiamine-phosphate synthase, gene thiE (Lferr_2902), UniProt B5ERP0, EC 2.5.1.3
  2-[(2R,5Z)-2-carboxy-4-methylthiazol-5(2H)-ylidene]ethyl phosphate + 4-amino-2-methyl-5-(diphosphooxymethyl)pyrimidine + 2 H(+) = thiamine phosphate + CO2 + diphosphate [RHEA:47844]
  2-(2-carboxy-4-methylthiazol-5-yl)ethyl phosphate + 4-amino-2-methyl-5-(diphosphooxymethyl)pyrimidine + 2 H(+) = thiamine phosphate + CO2 + diphosphate [RHEA:47848]
  4-methyl-5-(2-phosphooxyethyl)-thiazole + 4-amino-2-methyl-5-(diphosphooxymethyl)pyrimidine + H(+) = thiamine phosphate + diphosphate [RHEA:22328]
  Cofactors: Mg(2+)
  Function: Condenses 4-methyl-5-(beta-hydroxyethyl)thiazole monophosphate (THZ-P) and 2-methyl-4-amino-5-hydroxymethyl pyrimidine pyrophosphate (HMP-PP) to form thiamine monophosphate (TMP).
  Evidence for the pathway: by sequence model
